Type: protein
Organism: Homo sapiens

Curated causal relations that act on it:
1. BLOC-3 (complex: HPS1, HPS4) up-regulates the activity of [this protein] as a guanine nucleotide exchange factor.
  Evidence (PMID 23174301; Homo sapiens): HPS1/HPS4 was active exclusively for [this protein] and RAB38. Moreover, when overexpressed with HPS1 in HeLa cells, a mitochondrially restricted form of HPS4 preferentially recruited GFP-tagged [this protein] or RAB38 – but not the related RAB7 or RAB9 – to mitochondria. Activity in both assays required both HPS1 and HPS4. Finally, depletion of HPS1 or HPS4 by siRNA in a pigmented human melanoma cell line, MNT-1, resulted in the mislocalization of [this protein]. These data provide strong evidence that BLOC-3 is a selective GEF for [this protein] and RAB38

Regulated entity: RAB32
Identifier: Q13637
Protein name: Ras-related protein Rab-32